5,6-dihydroxy-7-methoxy-2-(4-methoxyphenyl)-4H- (cpd34343) in ModelSEED biochemistry

formula C17H13O6, charge -1, mass 314.294; SMILES COc1ccc(-c2cc(=O)c3c([O-])c(O)c(OC)cc3o2)cc1; InChIKey UUQJTIHOVGMQIH-UHFFFAOYSA-M

Synonyms: ladanein

MetaCyc CPD-15632

Formed in:
- S-Adenosyl-L-methionine + 5,6-dihydroxy-2-(4-hydroxyphenyl)-7-methoxy-4H-1-benzopyran-4-one <=> S-Adenosyl-homocysteine + H+ + 5,6-dihydroxy-7-methoxy-2-(4-methoxyphenyl)-4H- (rxn48093)
- O2 + Apigenin dimethylether + Reduced flavin <=> H2O + H+ + Flavin + 5,6-dihydroxy-7-methoxy-2-(4-methoxyphenyl)-4H- (rxn48175)
Consumed in:
- S-Adenosyl-L-methionine + 5,6-dihydroxy-7-methoxy-2-(4-methoxyphenyl)-4H- <=> S-Adenosyl-homocysteine + H+ + 4H-1-Bbenzopyran-4-one, 5-hydroxy-6,7-dimethoxy-2-(4-methoxyphenyl)- (rxn41851)